LRIG2 (Homo sapiens): relations recorded in Comparative Toxicogenomics Database

LRIG2 is affected by 4,4'-sulfonyldiphenol [PMID 31601247]; Aflatoxin B2 alpha [PMID 30157460]; cyclosporin A [PMID 20106945]; formaldehyde [PMID 20655997]; leflunomide [PMID 28988120]; levonorgestrel [PMID 19074003]; ozone [PMID 35430440]; testosterone undecanoate [PMID 19074003]; valproic acid [PMID 23179753, 25979313, 28001369].